Role of IGF-I Signaling in Muscle Bone Interactions
Role of IGF-I Signaling in Muscle Bone Interactions. Daniel D Bikle, et al. Bone. ;80:79-88. PMC4600536, Figure 3

The IGF1R is comprised of two α and 2 β subunits. On binding to IGF1, the cytoplasmic portion of the β subunits undergo phosphorylation at specific tyrosines, forming binding sites for a number of signaling molecules. The Shc/Grb2/SOS complex activates Ras leading to activation of the MAPK pathway. ERK1/2 phosphorylation enables these molecules to enter the nucleus to activate various transcription factors such as Jun/Fos. IRS-1 when phosphorylated can facilitate the activation of PI3K that leads in turn to PIP2 phosphorylation to PIP3, which brings PDK2 and AKT to the membrane where AKT is phosphorylated and activated. AKT has a number of substrates including BAD that when phosphorylated inactivates this proapoptotic molecule, mTOR which stimulates protein synthesis by activating p70sk6, and FOXO which when phosphorylated is prevented from entering the nucleus and stimulating various ubiquitin ligases such as atrogin-1/MAFbx. AKT can also phosphorylate and inactivate GSK-3β, an important regulator of wnt/β-catenin signaling.

Text mining of the figure suggests these Homo sapiens genes: IGF1, GRB2, MTOR, FOS, JUN, BAD
